A-kinase anchor protein 14
KEGG ortholog K16530
Symbol: AKAP14

Functional classification
* KEGG Orthology (KO) > Brite Hierarchies > Protein families: signaling and cellular processes > Cilium and associated proteins
* Cilium and associated proteins > Motile cilia and associated proteins > Other motile cilia associated proteins

Genes in model organisms
* Homo sapiens (human): AKAP14
* Mus musculus (house mouse): Akap14
* Drosophila melanogaster (fruit fly): 2R:complement(8909432..>8910349) CG8252
* Rattus norvegicus (rat): Akap14
* Danio rerio (zebrafish): akap14

Cross-references
* GO: 0034237

References
* Kultgen PL et al. Characterization of an A-kinase anchoring protein in human ciliary axonemes. Mol Biol Cell 13:4156-66 (2002) PMID:12475942
